# SWI6 regulon

Organism: Saccharomyces cerevisiae S288c
Source: YEASTRACT+
Targets: 485 genes: 0 with DNA binding evidence, 485 with expression evidence, 0 with both
Sign: positive means that the factor raises the gene's expression

Northern blot - wt vs TF mutant (indirect evidence; Gong 2009, PMID 19150335). Strain BY4741. Condition: YPD 30.C. Genes positively regulated (1):
REV7

RT-PCR - wt vs TF mutant (indirect evidence; Gong 2009, PMID 19150335). Strain BY4741. Condition: YPD 30.C. Genes positively regulated (1):
REV7

Microarray analysis - wt vs TF mutant (indirect evidence; Reimand 2010, PMID 20385592). Strain S288c. Condition: YPD medium; mid-log phase. Genes negatively regulated (1):
YML057C-A

RT-PCR - wt vs TF mutant (indirect evidence; Nishida 2014, PMID 24378717). Strain S288c. Condition: 40% Isooctane. Genes positively regulated (1):
YNL190W

Microarray analysis - WT vs TF Deletion (indirect evidence; Reimand 2010, PMID 20385592). Strain BY4741; S288C; R1158. Condition: Standard YPD conditions Dataset ewxtracted from The Longhorn Array Database (LAD). Transcription factor gene deletion. Genes positively regulated (226):
YBR089W, TEF2, GRS1, SUP45, ICS2, PEX32, RPS6B, GDT1, RPS9B, TSC10, PHO89, CHA1, VAC17, YCP4, RIM1, BUD5, PPH21, SUB2, YDR133C, HMO1, HTA1, MRPL35, YPR1, ARO10, NPL3,
MFA1, STE2, QCR6, VRG4, RPL7A, SDS23, ERV14, AGA2, VMA7, YGR026W, TIM21, YGR035C, MUP1, VHT1, YGR079W, PIL1, YGR182C, QCR9, RPS0A, YHB1, TNA1, MRP4, COX6, ARO9, DSE2,
RPS4B, IMD2, UBP7, AXL2, ASG1, RPI1, MMF1, BAR1, RPL17B, CIS3, YJR015W, CYC1, TOR1, RPS4A, URA1, PRS1, RPL17A, YKL153W, GPM1, YPF1, CWP2, CWP1, PHD1, ATP7, TRM2,
RPL8B, PAM18, ADE16, SHM2, PER33, RFU1, ZRT2, SLS1, SWI6, MSS51, YLR269C, COQ11, YLR294C, EXG1, SFH1, VPS65, BUD8, ILV5, NMD4, DUS4, BER1, IMD3, CNA1, MRPL4, VMA6,
RPL6B, SST2, PDP3, ALO1, RPL6A, YOX1, YML6, PLB2, ERG5, ABF2, ADH3, UTP15, HFD1, ADE17, DLT1, RPL13B, AIM36, EAR1, DDR48, YMR173W-A, HSC82, GAS3, GUA1, RNH1, YHM2,
ADH2, YMR321C, ERR3, ATP11, MCK1, MRPS18, YNL303W, TOS6, ORC5, RTC4, MRPL17, CWC25, WHI3, YNL146W, YNL134C, NCS2, DMA2, RPS7B, NIS1, SUN4, POR1, HHT2, HEF3, YNR021W, ALG12,
DBP6, COQ2, AGA1, PDR18, GRE2, YOL150C, RIB4, HMI1, SPE2, CSI2, CRS5, AKR2, CKB2, WHI2, TCB1, RKI1, YOR200W, MRM1, STE4, WTM1, DFR1, ENV9, SRL1, YOR248W, YTM1,
CAF20, MSC6, GDS1, VTS1, FEX1, HSP32, MDL2, KEL3, VIK1, YPL251W, RBD2, YPL245W, HUT1, VMA11, NEW1, RPL1A, PCL8, THI6, PUS1, NAB3, CUP9, SVS1, GIP3, TBF1, HHO1,
FMP30, SEC62, SSU1, GLR1, RPS9A, ATP4, VPS28, TIM50, ALD6, EGD1, SVL3, SWI1, NCR1, LSP1, YME1, SPE3, AIM2, YAR075W, ATP1, HEK2, HTB2, HHF1, HHT1, YPK3, TEC1,
YBR219C

Microarray analysis - WT vs TF Deletion (indirect evidence; Reimand 2010, PMID 20385592). Strain BY4741; S288C; R1158. Condition: Standard YPD conditions Dataset ewxtracted from The Longhorn Array Database (LAD). Transcription factor gene deletion. Genes negatively regulated (256):
RXT2, CDC28, SMP1, YBR232C, MTC4, RIB5, UBX7, YBR277C, MRC1, KTA1, ATG22, AGP1, BUD3, CIT2, KIN82, OCA4, PAU3, GYP7, ENT1, KIN28, DUN1, PUS9, YDL011C, PST1, ARP10,
ARO1, MKC7, SAC3, CAB5, YDR239C, BUD26, DIN7, YPS7, SXM1, YDR467C, LCD1, PLM2, APA2, KRE28, FIT1, PRB1, SOM1, PCM1, MAK10, VMA8, GLY1, YEF1, UTR2, UTR4, RAD23,
ANP1, SPF1, BUD16, VMA3, PXP1, EDC3, YEL014C, UBC8, MNN1, NOP16, FMP52, YND1, NUG1, NTF2, PRP22, PRO3, CHO1, GAL83, MIG3, CHZ1, YPT31, EDC2, PHM8, KRE29, MXR1,
ERG28, SAP1, CAJ1, ISD11, TPA1, RSM18, JHD1, HOM3, PIC2, HIS1, PCL6, CEM1, VTC1, ALD5, YER076C, YER079W, AIM9, SER3, UTP7, GET2, ILV1, AIM10, IES5, PUP3, RAD51,
UBP9, UBC6, GLE2, SWI4, SHO1, YCK3, NSA2, VFA1, SAK1, YER134C, GDI1, EMP65, MAG1, UBP5, LSM5, SPT15, PEA2, MYG1, YER158C, GCG1, BCK2, RAD3, PDA1, ISC10, FMP10,
YER188W, YFL051C, LAM5, CAK1, GAT1, PAU5, LPD1, HXT10, ROG3, ULI1, ECO1, SAP155, PAU11, TOS3, RIM8, LEU1, SWC4, YGR073C, NOP7, YGR139W, RTA1, RIE1, MTM1, SNF6, SLT2,
MSR1, YPT35, UBA4, CRG1, PAU14, QDR1, PRM5, RCI37, RPB3, FAF1, MSL1, YIR042C, ELO1, HSP150, FBP26, ISY1, THI11, SRY1, OAR1, CSE4, PRI2, ECM4, MSA2, YLL067C, HSU1,
EMA19, FCF2, OSW2, CDC45, YPS3, YLR124W, PUT1, YLR152C, TOP3, YLR297W, ECM38, TMA10, YLR345W, YLR400W, PAU4, YLR462W, YLR464W, COG8, CMP2, CAT2, YMR007W, PLB1, ADI1, FMS1, RCH1,
YMR122C, CEP3, YMR254C, YMR316C-A, YMR317W, YMR320W, THI12, BNI5, MEP2, EFM6, ARK1, COS10, YOL166C, YOL163W, PAU20, SKM1, IZH4, ESC8, IRC10, PEP12, VAM10, SLK19, YOR225W, ISU2, YOR338W,
GDH1, FRE3, ALG5, APL5, CAR1, RLM1, ULP1, CIP1, MRX21, YPR014C, GDH3, FUN19, KTD1, YBL096C, YBL094C, YBR012C, GAL10, TIP1, ALG14, YBR071W, DPB11, PRY1, NUP82, YML040W, GIP2,
YNL284C-A, YOL103W-A, YOR192C-A, YPL257W-A, YFL013W-A, YLL047W

Systematic name: YLR182W
Product: transcriptional regulator SWI6
